Kinetic measurements of one enzymatic reaction
Entamoeba histolytica: Cysteine endopeptidases (EC 3.4.22).
  forward direction; rate law Michaelis-Menten; recombinant; pH 6, 37 °C; concentration(Hemoglobin) 0.6 to 3.1 mg/ml, concentration(unknown compound) 0.002 mg/ml, Vmax 0.02667 katal g^-1, kcat/Km(Hemoglobin) 135 l g^-1 s^-1, Km(Hemoglobin) 0.4 mg/ml, kcat 54 s^-1

Reaction: H2O + Hemoglobin <-> Unknown (SABIO-RK)